OR5M1 (Homo sapiens): relations recorded in Comparative Toxicogenomics Database
This database curates links between chemicals and genes. Its gene-to-gene pairs are inferred by rule, often only because both genes are linked to the same chemical, so the cited papers may not show a direct effect.

OR5M1 is affected by CGP 52608 [PMID 28238834]; benzo[a]pyrene [PMID 27901495]; valproic acid [PMID 29154799].
OR5M1 is in a complex with RORA.